MNXR138034: Beta-N-acetylhexosaminidase, cytosol

Reaction: 2 N-acetyl-D-glucosamine (MNXM1105935) = N,N'-diacetylchitobiose (MNXM722863) + H2O (WATER)
Not balanced or not checked.
Compounds:
- N-acetyl-D-glucosamine (MNXM1105935; chebi:506227), C8H15NO6, charge 0, SMILES CC(=O)N[C@H]1C(O)O[C@H](CO)[C@@H](O)[C@@H]1O
- N,N'-diacetylchitobiose (MNXM722863; biggM:chtbs)
- H2O (WATER; mnx:WATER), H2O, charge 0, SMILES [H]O[H]
EC numbers: 3.2.1.52 (beta-N-acetylhexosaminidase)

The same reaction in each source database:
- BiGG AHEXASE3 (Beta-N-acetylhexosaminidase, cytosol): 2 N-Acetyl-D-glucosamine = H2O H2O + N,N'-diacetylchitobiose
